putrebactin synthase
KEGG ortholog K28698
Symbol: pubC
EC: 6.3.2.63

Reactions catalysed:
- ATP + 2 N1-Hydroxy-N1-succinylputrescine <=> AMP + Diphosphate + Pre-putrebactin (R13315)
- 2 ATP + 2 N1-Hydroxy-N1-succinylputrescine <=> 2 AMP + 2 Diphosphate + Putrebactin (R13317)

Pathways:
- Biosynthesis of various siderophores (map00975)
- Metabolic pathways (map01100)
- Biosynthesis of secondary metabolites (map01110)

Modules:
- Putrebactin biosynthesis, putrescine => putrebactin (M01055)
